# putative spermidine/putrescine transport system permease protein
KEGG ortholog K02053
Symbol: ABC.SP.P

[Pathways]
- Quorum sensing (map02024)

[Functional classification]
- KEGG Orthology (KO) > Brite Hierarchies > Protein families: signaling and cellular processes > Transporters
- Transporters > ABC transporters, prokaryotic type > Mineral and organic ion transporters > Putative spermidine/putrescine transporter

[Genes in model organisms]
- Escherichia coli K-12 MG1655: ydcV
- Pseudomonas aeruginosa PAO1: PA0606, PA3253

[Cross-references]
- COG: COG1177
- TC: 3.A.1.11
